# RA (made or released through Aldh1a2)
Organism: Mus musculus

Receptors in cell-cell communication lists:
1. Rara+Crabp2: listed by CellChatDB v2; RA signalling; non-protein signaling
2. Rara+Rxra+Crabp2: listed by CellChatDB v2; RA signalling; non-protein signaling
3. Rarb+Crabp2: listed by CellChatDB v2; RA signalling; non-protein signaling
4. Rarb+Rxrb+Crabp2: listed by CellChatDB v2; RA signalling; non-protein signaling
5. Rarg+Crabp2: listed by CellChatDB v2; RA signalling; non-protein signaling
6. Rarg+Rxrg+Crabp2: listed by CellChatDB v2; RA signalling; non-protein signaling
7. Rorb (Nuclear receptor ROR-beta): listed by CellChatDB v2; RA signalling; non-protein signaling
8. Rxra+Crabp2: listed by CellChatDB v2; RA signalling; non-protein signaling
9. Rxrb+Crabp2: listed by CellChatDB v2; RA signalling; non-protein signaling
10. Rxrg+Crabp2: listed by CellChatDB v2; RA signalling; non-protein signaling